Pak2 (p21 (RAC1) activated kinase 2)
Mus musculus, PhosphoSitePlus regulatory sites

Protein type: EC 2.7.11.1; KINASE; Kinase, protein; Protein kinase, STE; Protein kinase, Ser/Thr (non-receptor)
UniProt: Q8CIN4

Modified sites with a known effect (1):
- S141 phosphorylation: TVKQKYLsFTPPEKD | process: cell growth, induced | note: induces neurite outgrowth | PMID 33539470
